Ortholog: Golgin subfamily A member 5
KEGG ortholog K28872
Symbol: GOLGA5

Genes in model organisms:
Homo sapiens (human): GOLGA5
Drosophila melanogaster (fruit fly): Golgin84
Rattus norvegicus (rat): Golga5
